A compound

## Properties
  Formula: C21H34O3
  Exact mass: 334.2508
  Mol weight: 334.49

The compound described above: 17beta-Hydroxy-2alpha-(methoxymethyl)-5alpha-androstan-3-one
KEGG compound C14978

## Cross-references
  PubChem: 17395976
  ChEBI: 79502
  NIKKAJI: J2.791.428D
